Pathway figure: An ER signaling pathway network identified by IMPALA using Symmans data
Paper: Identifying intracellular signaling modules and exploring pathways associated with breast cancer recurrence. Xi Chen, et al. Sci Rep. 2021;11:385. PMC7801429, F4
Possible Homo sapiens genes, matched automatically to the figure's text: ESR1, PIK3R1, RPS6KA3, HSP90AA1, MAPK14, SRC, EGFR, SHC1, GAB1, CRK, CSNK2A1, SNCA, PRKCI, GRB2, WAS, LCP2, STMN1, LYN, INPP5D, PTPN11, LCK, CHUK, KHDRBS1, PAK2, NFKB1, JAK1, NR3C1, CASP3, STAT3, JUN, FOS

Caption: An ER signaling pathway network identified by IMPALA using Symmans data. Gene colors represent the log2 fold change of gene expression between ‘early recurrence’ and ‘late recurrence’ patients in the Symmans dataset (red: over-expressed in ‘early recurrence’ group; green: over-expressed in ‘late recurrence’ group). Gene size is proportional to the probability (sampling frequency) estimated by GIST.
